CYP26A1 (cytochrome P450, family 26, subfamily A, polypeptide 1)
Signalling relations curated in SPIKE. Organism: Homo sapiens.

Upstream: CREB1 activates (+) CYP26A1 by transcription regulation. CREB1 TF target genes [Sherman 2010, PMID 20864035]
Upstream: RARA regulates (effect not stated) CYP26A1 by transcription regulation [Loudig 2005, PMID 16053444]